Published model iJS747: Exchange and demand reactions
Organism: Geobacter sulfurreducens PCA
16 reactions.

Boundary reactions, extracellular, both ways: antim; arsna; arsni2; cys-L; gln-L; ile-L; lac-D; lac-L; leu-L; lys-L; mal-L; pro-L; s; ss; val-L; wo4.